Glycolysis in Clarkia rostrata

Class: Carbohydrate degradation

Sub-pathway: D-glyceraldehyde 3-phosphate and glycerone phosphate from D-glucose
Step 2 of 4: Glucose-6-phosphate isomerase, cytosolic 1, gene PGIC1, UniProt P54238, EC 5.3.1.9
  alpha-D-glucose 6-phosphate = beta-D-fructose 6-phosphate [RHEA:11816]
  Location: Cytoplasm
